Konduru2020 - Genome-scale metabolic reconstruction and in silico analysis of rice leaf blight pathogen, Xanthomonas oryzae (BioModels MODEL1912100001): Exchange reaction
Organism: Xanthomonas oryzae
105 reactions.

- 0.05 5-Methyltetrahydrofolate + 5e-05 Acetyl-CoA + 0.656 L-Alanine + 0.233 L-Arginine + 0.227 L-Asparagine + 0.227 L-Aspartate + 45.7318 ATP + 0.000129 Cardiolipin (Ecoli) + 6e-06 Coenzyme A + 0.119 CTP + 0.034 L-Cysteine + 0.0236 dATP + 0.0414 dCTP + 0.0414 dGTP + 0.0236 dTTP + 1e-05 Flavin adenine dinucleotide oxidized + 0.22 L-Glutamine + 0.22 L-Glutamate + 0.473 Glycine + 0.1542 Glycogen + 0.138 GTP + 45.5608 H2O + 0.085 L-Histidine + 0.168 L-Isoleucine + 0.372 L-Leucine + 0.0084 lipopolysaccharide (Ecoli) + 0.193 L-Lysine + 0.037 L-Methionine + 0.00215 Nicotinamide adenine dinucleotide + 5e-05 Nicotinamide adenine dinucleotide - reduced + 0.00013 Nicotinamide adenine dinucleotide phosphate + 0.0004 Nicotinamide adenine dinucleotide phosphate - reduced + 0.001935 Phosphatidylethanolamine (ecoli) + 0.0276 Peptidoglycan subunit of Escherichia coli + 0.000464 Phosphatidylglycerol (Ecoli) + 0.139 L-Phenylalanine + 0.187 L-Proline + 5.2e-05 phosphatidylserine (Ecoli) + 0.035 Putrescine + 0.255 L-Serine + 0.007 Spermidine + 3e-06 Succinyl-CoA + 0.261 L-Threonine + 0.038 L-Tryptophan + 0.11 L-Tyrosine + 0.003 UDPglucose + 0.1 UTP + 0.285 L-Valine -> 45.5608 ADP + Biomass + 45.5603 H+ + 45.5628 Phosphate + 0.7302 Diphosphate in the cytosol or cell or cytosol. BIOMASS, no gene assigned.
Boundary reactions, extra-organism, leaves the system: Acetaldehyde; N-Acetyl-D-glucosamine; N-Acetylneuraminate; Acetate; Adenine; Adenosine; 2-Oxoglutarate; Choline; trans-Cinnamate; Cytosine; Cytidine; D-Alanine; 2-Dehydro-3-deoxy-D-gluconate; Deoxyguanosine; D-Lactate; D-Serine; Deoxyuridine; Formate; D-Fructose; Fumarate; D-Glucose 6-phosphate; D-Galactonate; D-Galactose; D-Galacturonate; D-Glucosamine; D-Gluconate; D-Glucuronate; Glycerol 3-phosphate; Glycolate; Guanosine; Guanine; Hexadecanoate (n-C16:0); L-Histidine; Hypoxanthine; Inosine; Lactose; L-Lysine; L-Malate; Maltose; D-Mannose 6-phosphate; D-Mannose; D-Methionine; Nicotinate; NMN; Nitrite; Nitrate; Ornithine; Putrescine; Pyruvate; D-Ribose; Spermidine; Succinate; Sucrose; Taurine; Thiamin; Thymidine; Trehalose; L-Tryptophan; Uracil; Urea; Uridine; Xanthine; Xanthosine; D-Xylose; CO2; Glycerol.
Boundary reactions, extra-organism, both ways: L-Alanine; L-Arginine; L-Asparagine; L-Aspartate; L-Cysteine; Fe2+; L-Glutamine; L-Glutamate; Glycine; L-Isoleucine; potassium; L-Leucine; L-Lactate; L-Methionine; Sodium; L-Phenylalanine; L-Proline; L-Serine; Sulfate; L-Threonine; L-Tyrosine; L-Valine; D-Glucose; H2O; Ammonium; O2; Phosphate; Thiosulfate.
Boundary reactions, cytosol or cell or cytosol, leaves the system: cis-Dodec-2-enoic acid; 3,4-Dihydroxybenzoate; cis-11-Methyl-2-dodecenoic acid; Gallate; 3-O-Methl Gallate; Sarcosine; Cellobiose; Glycolaldehyde; Xanthan.
Boundary reactions, cytosol or cell or cytosol, both ways: myo-Inositol.